antimycin
Mus musculus, Comparative Toxicogenomics Database, MeSH C032456

Antimycin results in increased phosphorylation of protein:
- Akt1, Plcg1, Prkaa1 (PMID 19901985)

Antimycin results in decreased phosphorylation of protein:
- Mapk8, Mapk9 (PMID 33290831)

Antimycin results in increased expression of protein:
- Bcl2l1 (PMID 10463952)

Antimycin results in decreased expression of mRNA:
- Pax3 (PMID 12739027)

Interactions in context:
- antimycin results in increased cleavage of and results in increased activity of CASP3 protein (PMID 10463952)
- SOD2 protein results in decreased susceptibility to antimycin (PMID 10463952)

Effects on cell and tissue processes:
- [antimycin co-treated with Rotenone] results in decreased aerobic respiration, in RAW 264.7 Cells (PMID 26358042)
- [antimycin co-treated with Rotenone] results in decreased aerobic respiration, in Macrophages, Cells, Cultured (PMID 26358042)
- antimycin results in decreased cell population proliferation, in Macrophages, Cell Line, Tumor (PMID 23227865)
- [antimycin co-treated with Rotenone] results in decreased glycolytic process, in RAW 264.7 Cells (PMID 26358042)
- [antimycin co-treated with Rotenone] results in decreased glycolytic process, in Macrophages, Cells, Cultured (PMID 26358042)
- antimycin results in decreased mitochondrial electron transport, ubiquinol to cytochrome c, in Macrophages, Cells, Cultured (PMID 26358042)
- antimycin results in decreased mitochondrial electron transport, ubiquinol to cytochrome c, in RAW 264.7 Cells (PMID 26358042)
- antimycin results in decreased mitochondrial electron transport, ubiquinol to cytochrome c, in Hepatocytes (PMID 33290831)
- [antimycin results in decreased mitochondrial electron transport, ubiquinol to cytochrome c] which results in increased chemical synthesis of Superoxides, in Hepatocytes (PMID 33290831)
